A KEGG ortholog group

The ortholog described above: anti-sigma-L factor RslA
KEGG ortholog K29220
Symbol: rslA
